ESC2 binds branched DNA structures, stimulates the MUS81-MMS4 endonuclease, and is a SUMO ligase regulator
GO-CAM causal activity model. Organism: Saccharomyces cerevisiae S288C.
Gene products: CPX-1670, ESC2

Activities in causal order:
1. SUMO ligase regulator activity, enabled by ESC2 [direct assay: PMID 33446573]
   part of: positive regulation of protein sumoylation [PMID 33446573]

2. activity of ESC2 [direct assay: PMID 27694623]
   is causally upstream of or within step 3 (positive regulation of endodeoxyribonuclease activity) [direct assay: PMID 27694623]

3. positive regulation of endodeoxyribonuclease activity
   input: CPX-1670 [PMID 27694623]

4. flap-structured DNA binding, enabled by ESC2 [direct assay: PMID 26443850]

5. Y-form DNA binding, enabled by ESC2 [direct assay: PMID 26443850]

6. four-way junction DNA binding, enabled by ESC2 [direct assay: PMID 27694623]
Other statements:
- CPX-1670
- ESC2
- molecular_function
- positive regulation of endodeoxyribonuclease activity